# MMP13
Organism: Homo sapiens

Complexes listed under this subunit:
- MMP13 x2 [PDB; PDB:5uwm, PDB:4fvl, PDB:5uwk, PDB:5bpa, PDB:3i7i, PDB:3i7g, PDB:2ow9, PDB:2yig]